Fluorouracil (part 6 of 8)
Homo sapiens, Comparative Toxicogenomics Database, MeSH D005472

- TP53 protein affects the reaction [Fluorouracil results in decreased expression of ZIM2 mRNA] (PMID 15016801)
- TP53 protein affects the reaction [Fluorouracil results in decreased expression of ZMYND8 mRNA] (PMID 15016801)
- TP53 protein affects the reaction [Fluorouracil results in decreased expression of ZNF266 mRNA] (PMID 15016801)
- TP53 protein affects the reaction [Fluorouracil results in increased expression of TP53I3 mRNA] (PMID 15016801)
- TP53 protein affects the reaction [Fluorouracil results in increased expression of TP53INP1 mRNA] (PMID 15016801)
- TP53 protein affects the susceptibility to Fluorouracil (PMID 14665630, 15041737, 15534911)
- TP53 protein affects the susceptibility to [Fluorouracil co-treated with Cisplatin] (PMID 15999354)
- TP53 protein inhibits the reaction [Fluorouracil results in decreased expression of UBE2C mRNA] (PMID 27129209)
- TP53 protein inhibits the reaction [Fluorouracil results in decreased expression of UBE2C protein] (PMID 27129209)
- TP53 protein inhibits the reaction [Fluorouracil results in decreased expression of VEGFA mRNA] (PMID 17982676)
- TP53 protein promotes the reaction [Fluorouracil results in increased expression of TP53I3 mRNA] (PMID 17982676)
- TP53 protein promotes the reaction [Fluorouracil results in increased expression of TP53INP1 mRNA] (PMID 16557594, 17982676)
- TP53 protein promotes the reaction [Fluorouracil results in increased expression of TRIAP1 mRNA] (PMID 17982676)
- TP53 protein promotes the reaction [Fluorouracil results in increased expression of ZMAT3 mRNA] (PMID 17982676)
- TP53 protein results in increased susceptibility to [Cisplatin co-treated with Fluorouracil] (PMID 16077963)
- TP53 protein results in increased susceptibility to Fluorouracil (PMID 14704126, 16686938)
- TP53 protein results in increased susceptibility to [Fluorouracil co-treated with Cisplatin] (PMID 15254702)
- TP53 results in increased susceptibility to Fluorouracil (PMID 14646558)
- TP53 results in increased susceptibility to [Poly I-C co-treated with Fluorouracil] (PMID 20367642)
- TP53I3 protein affects the susceptibility to Fluorouracil (PMID 16217747)
- TP73 protein affects the susceptibility to Fluorouracil (PMID 18714155)
- TPI1 protein affects the susceptibility to Fluorouracil (PMID 18309519)
- TPM1 protein affects the susceptibility to Fluorouracil (PMID 16217747)
- TPMT protein affects the susceptibility to [Fluorouracil co-treated with Irinotecan analog] (PMID 18927307)
- TPST2 protein affects the susceptibility to Fluorouracil (PMID 16217747)
- TPT1 protein results in decreased susceptibility to Fluorouracil (PMID 15262975)
- TRIM2 protein affects the susceptibility to Fluorouracil (PMID 16217747)
- TRIOBP protein affects the susceptibility to Fluorouracil (PMID 16217747)
- [Fluorouracil co-treated with Irinotecan] results in decreased expression of TSPAN8 mRNA (PMID 16391804)
- TST protein affects the susceptibility to Fluorouracil (PMID 15548681)
- TUBB4B protein affects the susceptibility to Fluorouracil (PMID 15548681)
- TUBD1 protein affects the susceptibility to Fluorouracil (PMID 16217747)
- [allose co-treated with Fluorouracil] results in increased expression of TXNIP protein (PMID 18930000)
- Fluorouracil promotes the reaction [allose results in increased expression of TXNIP mRNA] (PMID 18930000)
- TXNIP protein affects the susceptibility to Fluorouracil (PMID 15548681)
- acetylleucyl-leucyl-norleucinal inhibits the reaction [[Fluorouracil co-treated with Cisplatin] results in decreased stability of TYMP protein] (PMID 21444628)
- benzyloxycarbonylleucyl-leucyl-leucine aldehyde inhibits the reaction [[Fluorouracil co-treated with Cisplatin] results in decreased stability of TYMP protein] (PMID 21444628)
- [Fluorouracil co-treated with Cisplatin] results in decreased stability of TYMP protein (PMID 21444628)
- TYMP mRNA affects the susceptibility to [Irinotecan co-treated with Fluorouracil co-treated with Leucovorin] (PMID 17454858)
- TYMP protein affects the susceptibility to Fluorouracil (PMID 15041737, 15538739, 15655543)
- acetylleucyl-leucyl-norleucinal inhibits the reaction [[Fluorouracil co-treated with Cisplatin] results in decreased stability of TYMS protein] (PMID 21444628)
- [Arsenic Trioxide co-treated with Fluorouracil co-treated with Leucovorin] results in decreased expression of TYMS mRNA (PMID 20501625)
- benzyloxycarbonylleucyl-leucyl-leucine aldehyde inhibits the reaction [[Fluorouracil co-treated with Cisplatin] results in decreased stability of TYMS protein] (PMID 21444628)
- [Cisplatin co-treated with Fluorouracil] results in decreased expression of TYMS mRNA (PMID 15737843)
- Dichlororibofuranosylbenzimidazole inhibits the reaction [Fluorouracil results in increased expression of TYMS protein] (PMID 23056627)
- Docetaxel inhibits the reaction [Fluorouracil results in increased activity of TYMS protein] (PMID 16557585)
- Docetaxel inhibits the reaction [Fluorouracil results in increased expression of TYMS mRNA] (PMID 16557585)
- [Fluorouracil co-treated with Cisplatin] results in decreased stability of TYMS protein (PMID 21444628)
- Fluorouracil inhibits the reaction [[Doxorubicin co-treated with Paclitaxel] results in decreased expression of TYMS protein] (PMID 16168113)
- Fluorouracil promotes the reaction [Docetaxel results in decreased expression of TYMS protein] (PMID 16557585)
- Fluorouracil promotes the reaction [geraniol results in decreased expression of TYMS mRNA] (PMID 15374632)
- gambogic acid inhibits the reaction [Fluorouracil results in increased expression of TYMS mRNA] (PMID 19084572)
- [SU 9516 results in decreased expression of TYMS] which results in increased susceptibility to Fluorouracil (PMID 18425338)
- [trichostatin A results in decreased expression of TYMS protein] which results in increased susceptibility to Fluorouracil (PMID 17172411)
- TYMS 3' UTR mutant form results in decreased susceptibility to Fluorouracil (PMID 16267625)
- TYMS 3' UTR polymorphism affects the susceptibility to [Fluorouracil co-treated with Oxaliplatin] (PMID 15213713)
- TYMS 5' UTR polymorphism results in decreased susceptibility to Fluorouracil (PMID 16267625)
- TYMS affects the susceptibility to Fluorouracil (PMID 15067352)
- TYMS gene polymorphism affects the susceptibility to Fluorouracil (PMID 17016601, 18661526, 18722050)
- TYMS gene polymorphism affects the susceptibility to [Fluorouracil co-treated with Oxaliplatin] (PMID 18448328)
- TYMS gene polymorphism results in decreased susceptibility to Fluorouracil (PMID 15446554)
- TYMS gene polymorphism results in decreased susceptibility to [Fluorouracil co-treated with Cisplatin] (PMID 16622263)
- TYMS gene polymorphism results in increased susceptibility to Fluorouracil (PMID 15735113, 18505590)
- TYMS gene polymorphism results in increased susceptibility to [Leucovorin co-treated with Fluorouracil co-treated with Cisplatin co-treated with Paclitaxel] (PMID 16424979)
- TYMS mRNA affects the susceptibility to Fluorouracil (PMID 18507058, 18986760)
- TYMS mRNA affects the susceptibility to [Irinotecan co-treated with Fluorouracil co-treated with Leucovorin] (PMID 17454858)
- TYMS mRNA results in decreased susceptibility to Fluorouracil (PMID 15246190, 18383874, 18490900)
- TYMS mRNA results in increased susceptibility to Fluorouracil (PMID 15239142)
- TYMS promoter polymorphism affects the susceptibility to Fluorouracil (PMID 16596248)
- TYMS promoter polymorphism results in increased susceptibility to [Fluorouracil co-treated with Leucovorin co-treated with Oxaliplatin co-treated with Docetaxel] (PMID 19074750)
- TYMS protein affects the susceptibility to Fluorouracil (PMID 10482907, 15538739, 15548681)
- TYMS protein affects the susceptibility to Fluorouracil analog (PMID 15608557)
- TYMS protein affects the susceptibility to [Fluorouracil co-treated with Leucovorin] (PMID 18676755)
- TYMS protein results in decreased susceptibility to Fluorouracil (PMID 14970324, 15890242, 15918040)
- TYMS protein results in increased susceptibility to Fluorouracil (PMID 15446554, 15770397, 16267625)
- TYMS results in decreased susceptibility to Fluorouracil (PMID 7763285)
- TYMS results in increased susceptibility to Fluorouracil (PMID 2537495)
- [wogonin co-treated with Fluorouracil] results in increased expression of TYMS mRNA (PMID 20570612)
- UBE2T protein affects the susceptibility to Fluorouracil (PMID 39667421)
- UCHL1 protein affects the susceptibility to Fluorouracil (PMID 16217747)
- UCK2 protein affects the susceptibility to Fluorouracil (PMID 15548681)
- UGDH protein affects the susceptibility to Fluorouracil (PMID 16217747)
- UGT1A1 gene polymorphism affects the susceptibility to [Fluorouracil co-treated with Irinotecan] (PMID 18797458)
- [Docetaxel co-treated with Fluorouracil] results in increased expression of UMPS mRNA (PMID 16557585)
- Fluorouracil inhibits the reaction [wogonin results in decreased expression of UMPS mRNA] (PMID 20570612)
- Fluorouracil promotes the reaction [Docetaxel results in increased expression of UMPS protein] (PMID 16557585)
- Fluorouracil promotes the reaction [gambogic acid results in increased expression of UMPS mRNA] (PMID 19084572)
- UMPS affects the susceptibility to Fluorouracil (PMID 19082440)
- UMPS mRNA affects the susceptibility to Fluorouracil (PMID 16757204)
- UMPS protein affects the susceptibility to Fluorouracil (PMID 15548681, 16477629, 17303323)
- UMPS protein results in decreased susceptibility to Fluorouracil (PMID 17237621)
- UNG protein affects the susceptibility to Fluorouracil (PMID 18714155)
- UPP1 affects the susceptibility to Fluorouracil (PMID 15067352)
- UPRT protein results in increased metabolism of Fluorouracil (PMID 18575323)
- UROD protein results in decreased susceptibility to Fluorouracil (PMID 21270338)
- USP9X protein affects the susceptibility to Fluorouracil (PMID 16217747)
- [Fluorouracil co-treated with Irinotecan] results in increased expression of UTP3 mRNA (PMID 16391804)
- VCL protein affects the susceptibility to Fluorouracil (PMID 16217747)
- VEGFA mRNA results in decreased susceptibility to Fluorouracil (PMID 18494554)
- VEGFA protein results in decreased susceptibility to Fluorouracil (PMID 18494554)
- Resveratrol inhibits the reaction [Fluorouracil results in increased expression of VIM protein] (PMID 26310874)
- VPS37A protein results in increased susceptibility to Fluorouracil (PMID 31152734)
- XAF1 protein results in increased susceptibility to Fluorouracil (PMID 15843754, 17570219)
- XAGE1B protein affects the susceptibility to Fluorouracil (PMID 16217747)
- [[Chlorpyrifos co-treated with decamethrin co-treated with polymarcine co-treated with Glyphosate] results in decreased susceptibility to Fluorouracil] which results in increased expression of XIAP mRNA (PMID 32800223)
- Fluorouracil promotes the reaction [Arsenic Trioxide results in decreased expression of XIAP protein] (PMID 22963400)
- [SM-1 compound co-treated with Fluorouracil] results in decreased expression of XIAP mRNA (PMID 28599477)
- SM-1 compound promotes the reaction [Fluorouracil results in decreased expression of XIAP mRNA] (PMID 28599477)
- XIAP affects the susceptibility to Fluorouracil (PMID 16628085)
- XRCC1 protein affects the susceptibility to [Fluorouracil co-treated with Leucovorin co-treated with Cisplatin] (PMID 22452940)
- XRCC1 protein affects the susceptibility to [Fluorouracil co-treated with Leucovorin co-treated with Oxaliplatin] (PMID 22452940)
- XRCC3 gene polymorphism affects the susceptibility to [Cisplatin co-treated with Fluorouracil] (PMID 21347786)
- XRCC5 mRNA results in increased susceptibility to [Fluorouracil co-treated with Cisplatin] (PMID 18546291)
- XRCC6 mRNA results in increased susceptibility to [Fluorouracil co-treated with Cisplatin] (PMID 18546291)
- XRCC6 protein results in increased susceptibility to [Fluorouracil co-treated with Cisplatin] (PMID 18546291)
- YES1 protein affects the susceptibility to Fluorouracil (PMID 15548681)
- YIF1A protein affects the susceptibility to Fluorouracil (PMID 16217747)
- YWHAH protein results in decreased susceptibility to Fluorouracil (PMID 30572915)
- ZBTB7A protein affects the susceptibility to Fluorouracil (PMID 15352031)
- ZKSCAN3 protein results in decreased susceptibility to Fluorouracil (PMID 18519692)
- ZNF32 mRNA results in increased susceptibility to [Leucovorin co-treated with Fluorouracil co-treated with Irinotecan] (PMID 17327601)
- [Fluorouracil co-treated with Irinotecan] results in increased expression of ZNF408 mRNA (PMID 16391804)
- ZNF473 protein affects the susceptibility to Fluorouracil (PMID 15331170)
- ZNF532 protein affects the susceptibility to Fluorouracil (PMID 16217747)
- ZNF552 mRNA affects the susceptibility to [Paclitaxel co-treated with Fluorouracil co-treated with Doxorubicin co-treated with Cyclophosphamide] (PMID 16896004)
- ZNF582 mRNA results in increased susceptibility to [Leucovorin co-treated with Fluorouracil co-treated with Irinotecan] (PMID 17327601)
- ZRSR2 mRNA results in increased susceptibility to [Leucovorin co-treated with Fluorouracil co-treated with Irinotecan] (PMID 17327601)
- ZSCAN18 protein affects the susceptibility to Fluorouracil (PMID 16217747)

Effects on cell and tissue processes:
- Fluorouracil results in decreased activation of protein kinase B activity, in Mouth, Keratinocytes, Cells, Cultured (PMID 29054700)
- rebamipide inhibits the reaction [Fluorouracil results in decreased activation of protein kinase B activity], in Mouth, Keratinocytes, Cells, Cultured (PMID 29054700)
- Fluorouracil results in increased apoptotic body, in HaCaT Cells (PMID 39922517)
- 3-methyladenine promotes the reaction [Fluorouracil results in increased apoptotic DNA fragmentation], in HT29 Cells (PMID 19116755)
- Fluorouracil results in increased apoptotic DNA fragmentation, in Breast (PMID 11201380)
- Fluorouracil results in increased apoptotic DNA fragmentation, in Hep G2 Cells (PMID 17399942)
- Fluorouracil results in increased apoptotic DNA fragmentation, in HT29 Cells (PMID 19116755)
- Fluorouracil results in increased apoptotic DNA fragmentation, in Cells (PMID 2106500)
- [10-hydroxycamptothecin co-treated with Fluorouracil co-treated with Leucovorin] results in increased apoptotic process, in Intestine, Large, Cells (PMID 12934351)
- 2-(2-amino-3-methoxyphenyl)-4H-1-benzopyran-4-one inhibits the reaction [Fluorouracil results in increased apoptotic process], in Caco-2 Cells (PMID 24095863)
- 2-(2-amino-3-methoxyphenyl)-4H-1-benzopyran-4-one inhibits the reaction [Fluorouracil results in increased apoptotic process], in Colon, Cell Line (PMID 24095863)
- 2-(2-amino-3-methoxyphenyl)-4H-1-benzopyran-4-one inhibits the reaction [Nicotine inhibits the reaction [Fluorouracil results in increased apoptotic process]], in Caco-2 Cells (PMID 24095863)
- 2-(2-amino-3-methoxyphenyl)-4H-1-benzopyran-4-one inhibits the reaction [Nicotine inhibits the reaction [Fluorouracil results in increased apoptotic process]], in Colon, Cell Line (PMID 24095863)
- 2-(4-morpholinyl)-8-phenyl-4H-1-benzopyran-4-one inhibits the reaction [Nicotine inhibits the reaction [Fluorouracil results in increased apoptotic process]], in Caco-2 Cells (PMID 24095863)
- 2-(4-morpholinyl)-8-phenyl-4H-1-benzopyran-4-one inhibits the reaction [Nicotine inhibits the reaction [Fluorouracil results in increased apoptotic process]], in Colon, Cell Line (PMID 24095863)
- 2-chloro-5-nitrobenzanilide inhibits the reaction [Rosiglitazone promotes the reaction [Fluorouracil results in increased apoptotic process]], in HT29 Cells (PMID 17461445)
- 3-methyladenine promotes the reaction [Fluorouracil results in increased apoptotic process], in HT29 Cells (PMID 19116755)
- 4-(4-cyclohexyl-2-methyloxazol-5-yl)-2-fluorobenzenesulfonamide promotes the reaction [Fluorouracil results in increased apoptotic process], in Urinary Bladder, Cell Line, Tumor (PMID 12442003)
- andrographolide promotes the reaction [Fluorouracil results in increased apoptotic process], in Colon, Cell Line, Tumor (PMID 15904426)
- andrographolide promotes the reaction [Fluorouracil results in increased apoptotic process], in Hepatocytes, Cell Line, Tumor (PMID 19097688)
- Apigenin promotes the reaction [Fluorouracil results in increased apoptotic process], in Breast, Cell Line, Tumor (PMID 19885610)
- Arsenic inhibits the reaction [Fluorouracil inhibits the reaction [WT161 results in increased apoptotic process]], in Caco-2 Cells (PMID 36861143)
- Arsenic inhibits the reaction [Fluorouracil results in increased apoptotic process], in Caco-2 Cells (PMID 36861143)
- Arsenic promotes the reaction [[Fluorouracil co-treated with WT161] results in increased apoptotic process], in Caco-2 Cells (PMID 36861143)
- [Arsenic Trioxide co-treated with Fluorouracil] results in increased apoptotic process, in Liver, Cell Line, Tumor (PMID 33634982)
- BIRC5 affects the reaction [Fluorouracil results in increased apoptotic process], in Colon, Cell Line, Tumor (PMID 19618606)
- Bungarotoxins inhibits the reaction [Nicotine inhibits the reaction [Fluorouracil results in increased apoptotic process]], in Caco-2 Cells (PMID 24095863)
- Bungarotoxins inhibits the reaction [Nicotine inhibits the reaction [Fluorouracil results in increased apoptotic process]], in Colon, Cell Line (PMID 24095863)
- CA 074 methyl ester inhibits the reaction [Fluorouracil results in increased apoptotic process], in Colon, Cell Line, Tumor (PMID 19816940)
- Cadmium Chloride promotes the reaction [Fluorouracil results in increased apoptotic process], in MCF-7 Cells (PMID 23941782)
- CASP3 affects the reaction [[Irinotecan co-treated with Fluorouracil] results in increased apoptotic process], in HT29 Cells (PMID 16491956)
- CASP3 affects the reaction [[Irinotecan co-treated with Fluorouracil] results in increased apoptotic process], in Colon, Cell Line, Tumor (PMID 16491956)
- CASP8 affects the reaction [andrographolide promotes the reaction [Fluorouracil results in increased apoptotic process]], in Hepatocytes, Cell Line, Tumor (PMID 19097688)
- CASP8 affects the reaction [Fluorouracil promotes the reaction [andrographolide results in increased apoptotic process]], in Hepatocytes, Cell Line, Tumor (PMID 19097688)
- CASP8 affects the reaction [[Irinotecan co-treated with Fluorouracil] results in increased apoptotic process], in Colon, Cell Line, Tumor (PMID 16491956)
- CASP9 affects the reaction [[Irinotecan co-treated with Fluorouracil] results in increased apoptotic process], in HT29 Cells (PMID 16491956)
- CASP9 affects the reaction [[Irinotecan co-treated with Fluorouracil] results in increased apoptotic process], in Colon, Cell Line, Tumor (PMID 16491956)
- CD40 affects the reaction [Fluorouracil results in increased apoptotic process], in Stomach, Cell Line, Tumor (PMID 20188757)
- CD40LG protein promotes the reaction [[Fluorouracil co-treated with CD40 protein] results in increased apoptotic process], in HeLa Cells (PMID 15611226)
- Celecoxib inhibits the reaction [Fluorouracil results in increased apoptotic process], in Colon, Cell Line, Tumor (PMID 17461495)
- Celecoxib inhibits the reaction [Fluorouracil results in increased apoptotic process], in HT29 Cells (PMID 17461495)
- chan-yu-bao-yuan-tang promotes the reaction [Fluorouracil results in increased apoptotic process], in Lung, A549 Cells (PMID 21461573)
- chan-yu-bao-yuan-tang promotes the reaction [Fluorouracil results in increased apoptotic process], in HeLa Cells (PMID 21461573)
- [Cisplatin co-treated with Fluorouracil] results in increased apoptotic process, in Stomach, Cell Line, Tumor (PMID 16077963)
- Cisplatin promotes the reaction [Fluorouracil results in increased apoptotic process], in Stomach, Tumor Cells, Cultured (PMID 12884094)
- CSE1L protein promotes the reaction [Fluorouracil results in increased apoptotic process], in Breast, Cell Line, Tumor (PMID 18377724)
- CSE1L protein promotes the reaction [Fluorouracil results in increased apoptotic process], in HT29 Cells (PMID 18377724)
- FAS protein promotes the reaction [Fluorouracil results in increased apoptotic process], in Cell Line, Tumor (PMID 18074150)
- Fluorouracil affects apoptotic process, in Hep G2 Cells (PMID 33630204)
- Fluorouracil affects apoptotic process, in Liver, Cell Line (PMID 33630204)
- Fluorouracil analog results in increased apoptotic process, in Breast (PMID 8917373)
- [Fluorouracil co-treated with Aspirin] results in increased apoptotic process, in HT29 Cells (PMID 15986848)
- [Fluorouracil co-treated with CASP8] results in increased apoptotic process, in Colon, Cell Line, Tumor (PMID 12692863)
- [Fluorouracil co-treated with CCKBR protein] results in increased apoptotic process, in Colon, Cell Line, Tumor (PMID 17704804)
- [Fluorouracil co-treated with CD40 protein] results in increased apoptotic process, in HeLa Cells (PMID 15611226)
- [Fluorouracil co-treated with Cisplatin] results in increased apoptotic process, in Stomach, Cell Line, Tumor (PMID 12884094)
- [Fluorouracil co-treated with gamma-Tocopherol] results in increased apoptotic process, in HT29 Cells (PMID 31587439)
- [Fluorouracil co-treated with Genistein] results in increased apoptotic process, in Breast, Cell Line, Tumor (PMID 15896711)
- [Fluorouracil co-treated with Genistein] results in increased apoptotic process, in HeLa Cells (PMID 15896711)
- [Fluorouracil co-treated with Irinotecan] results in increased apoptotic process, in Hepatocytes, Cell Line, Tumor (PMID 15754201)
- [Fluorouracil co-treated with WT161] results in increased apoptotic process, in Caco-2 Cells (PMID 36861143)
- Fluorouracil inhibits the reaction [Arsenic results in decreased apoptotic process], in Caco-2 Cells (PMID 36861143)
- Fluorouracil inhibits the reaction [WT161 results in increased apoptotic process], in Caco-2 Cells (PMID 36861143)
- Fluorouracil promotes the reaction [4-(4-cyclohexyl-2-methyloxazol-5-yl)-2-fluorobenzenesulfonamide results in increased apoptotic process], in Urinary Bladder, Cell Line, Tumor (PMID 12442003)
- Fluorouracil promotes the reaction [acadesine results in increased apoptotic process], in HT29 Cells (PMID 15896711)
- Fluorouracil promotes the reaction [andrographolide results in increased apoptotic process], in Hepatocytes, Cell Line, Tumor (PMID 19097688)
- Fluorouracil promotes the reaction [CDKN2A results in increased apoptotic process], in Pancreas, Cell Line, Tumor (PMID 12935400)
- Fluorouracil promotes the reaction [chan-yu-bao-yuan-tang results in increased apoptotic process], in Lung, A549 Cells (PMID 21461573)
- Fluorouracil promotes the reaction [chan-yu-bao-yuan-tang results in increased apoptotic process], in HeLa Cells (PMID 21461573)
- Fluorouracil promotes the reaction [Cisplatin results in increased apoptotic process], in Stomach, Tumor Cells, Cultured (PMID 12884094)
- Fluorouracil promotes the reaction [Genistein results in increased apoptotic process], in HT29 Cells (PMID 15896711)
- Fluorouracil promotes the reaction [Poly I-C results in increased apoptotic process], in HCT116 Cells (PMID 20367642)
- Fluorouracil promotes the reaction [Resveratrol results in increased apoptotic process], in HCT116 Cells (PMID 26310874)
- Fluorouracil promotes the reaction [Sirolimus results in increased apoptotic process], in Stomach, Cell Line, Tumor (PMID 19764996)
- Fluorouracil promotes the reaction [SOD2 results in increased apoptotic process], in Colon, Cell Line, Tumor (PMID 17632733)
- Fluorouracil promotes the reaction [temsirolimus results in increased apoptotic process], in Stomach, Cell Line, Tumor (PMID 19764996)
- Fluorouracil promotes the reaction [TNFSF10 results in increased apoptotic process], in Kidney, Cell Line, Tumor (PMID 11750847)
- Fluorouracil promotes the reaction [TNFSF10 results in increased apoptotic process], in Kidney, Tumor Cells, Cultured (PMID 11750847)
- Fluorouracil results in increased apoptotic process, in Tumor Cells, Cultured (PMID 9619762)
- Fluorouracil results in increased apoptotic process, in Jurkat Cells (PMID 15124184, 21036698, 9619762)
- Fluorouracil results in increased apoptotic process, in Colon (PMID 11166918, 11300326, 21594360)
- Fluorouracil results in increased apoptotic process, in HT29 Cells (PMID 10473109, 15986848, 17461445)
- Fluorouracil results in increased apoptotic process, in Myeloid Cells, Cell Line, Tumor (PMID 16377638)
- Fluorouracil results in increased apoptotic process, in Colon, Cell Line, Tumor (PMID 10611156, 15904426, 17461495)
- Fluorouracil results in increased apoptotic process, in B-Lymphocytes, Tumor Cells, Cultured (PMID 7654318)
- Fluorouracil results in increased apoptotic process, in Tenon Capsule, Fibroblasts, Cells, Cultured (PMID 9478007)
- Fluorouracil results in increased apoptotic process, in Salivary Glands, Cell Line, Tumor (PMID 10891390)
- Fluorouracil results in increased apoptotic process, in Breast (PMID 11201380, 20682991)
- Fluorouracil results in increased apoptotic process, in Kidney, Cell Line, Tumor (PMID 11750847)
- Fluorouracil results in increased apoptotic process, in Liver, Cell Line, Tumor (PMID 12150722, 15908328, 16027087)
- Fluorouracil results in increased apoptotic process, in Kidney, Tumor Cells, Cultured (PMID 11750847)
- Fluorouracil results in increased apoptotic process, in Urinary Bladder, Cell Line, Tumor (PMID 12442003, 33630204)
- Fluorouracil results in increased apoptotic process, in KB Cells (PMID 12792779)
- Fluorouracil results in increased apoptotic process, in Stomach, Tumor Cells, Cultured (PMID 12884094)
- Fluorouracil results in increased apoptotic process, in Stomach, Cell Line, Tumor (PMID 12884094, 12941601, 14646558)
- Fluorouracil results in increased apoptotic process, in Hep G2 Cells (PMID 14607657, 17399942, 21474236)
- Fluorouracil results in increased apoptotic process, in Neuroglia, Cell Line, Tumor (PMID 20178687)
- Fluorouracil results in increased apoptotic process, in Neutrophils (PMID 15485462)
- Fluorouracil results in increased apoptotic process, in Monocytes (PMID 15485462)
- Fluorouracil results in increased apoptotic process, in Lymphocytes (PMID 15485462)
- Fluorouracil results in increased apoptotic process, in Hepatocytes, Cell Line, Tumor (PMID 15709199, 19097688)
- Fluorouracil results in increased apoptotic process, in Larynx, Cell Line, Tumor (PMID 17207318)
- Fluorouracil results in increased apoptotic process, in Lung, Cell Line, Tumor (PMID 17219956, 21461573)
- Fluorouracil results in increased apoptotic process, in HCT116 Cells (PMID 16709241, 18497562, 25824412)
- Fluorouracil results in increased apoptotic process, in Cell Line, Tumor (PMID 18074150)
- Fluorouracil results in increased apoptotic process, in Breast, Cell Line, Tumor (PMID 18377724, 19885610)
- Fluorouracil results in increased apoptotic process, in HeLa Cells (PMID 21461573, 33630204)
- Fluorouracil results in increased apoptotic process, in Tongue, Epithelial Cells, Cell Line, Tumor (PMID 10745178)
- Fluorouracil results in increased apoptotic process, in Mouth, Epithelial Cells, Tumor Cells, Cultured (PMID 10745178)
- Fluorouracil results in increased apoptotic process, in Mouth, Epithelial Cells (PMID 10745178)
- Fluorouracil results in increased apoptotic process, in Mouth, Cell Line, Transformed (PMID 10745178)
- Fluorouracil results in increased apoptotic process, in Lymphocytes, Cell Line, Tumor (PMID 15282376)
- Fluorouracil results in increased apoptotic process, in Pancreas, Cell Line, Tumor (PMID 12935400, 15534911)
- Fluorouracil results in increased apoptotic process, in T-Lymphocytes, Cell Line, Tumor (PMID 8554984)
- Fluorouracil results in increased apoptotic process, in Caco-2 Cells (PMID 24095863, 36861143)
- Fluorouracil results in increased apoptotic process, in Colon, Cell Line (PMID 24095863)
- Fluorouracil results in increased apoptotic process, in MCF-7 Cells (PMID 23941782)
- Fluorouracil results in increased apoptotic process, in A549 Cells (PMID 30871965)
- Fluorouracil results in increased apoptotic process, in Esophagus, Cell Line, Tumor (PMID 33630204)
- [Fluorouracil results in increased apoptotic process] which results in decreased expression of MKI67, in Colon (PMID 21594360)
- [Fluorouracil results in increased apoptotic process] which results in increased abundance of Nitric Oxide, in Liver, Cell Line, Tumor (PMID 12150722)
- [Fluorouracil results in increased apoptotic process] which results in increased expression of TP53, in Stomach, Cell Line, Tumor (PMID 14646558)
- [Fluorouracil results in increased apoptotic process] which results in increased phosphorylation of BCL2 protein, in B-Lymphocytes, Tumor Cells, Cultured (PMID 7654318)
- gamma-Tocopherol promotes the reaction [Fluorouracil results in increased apoptotic process], in HT29 Cells (PMID 31587439)
- gastrin 17 promotes the reaction [[Fluorouracil co-treated with CCKBR protein] results in increased apoptotic process], in Colon, Cell Line, Tumor (PMID 17704804)
- geranylgeranyl pyrophosphate inhibits the reaction [Lovastatin promotes the reaction [Fluorouracil results in increased apoptotic process]], in HT29 Cells (PMID 10473109)
